Reaction: 1,2-Diacyl-sn-glycerol(20:5(5Z,8Z,11Z,14Z,17Z)/16:1(9Z)) (MNXM1091564) + ATP (MNXM3) = 1-5,8,11,14,17-eicosapentaenoyl-2-9-hexadecenoyl-sn-glycerol-3-phosphate (MNXM1093574) + ADP (MNXM40333)
Not balanced or not checked.

The same reaction in each source database:
- BiGG: ADP C10H12N5O10P2 + H+ + 1-5,8,11,14,17-eicosapentaenoyl-2-9-hexadecenoyl-sn-glycerol-3-phosphate = ATP C10H12N5O13P3 + 1,2-Diacyl-sn-glycerol(20:5(5Z,8Z,11Z,14Z,17Z)/16:1(9Z))

Names: Diacylglycerol kinase(20:5(5Z,8Z,11Z,14Z,17Z)/16:1(9Z))

Source identifiers: BiGG DAGK_EPA_HDE_c
MetaNetX MNXR155595
